iECDH1ME8569_1439: Benzoate degradation
Organism: Escherichia coli DH1
1 reaction and 1 gene.
The model file names no subsystems; reactions are grouped by the subsystem or pathway that their identifiers have in BiGG, VMH, KEGG or MetaCyc, so a group may be only a fragment of its pathway.

1. 3-oxoadipyl-CoA thiolase (3OXCOAT), EC 2.3.1.16, 2.3.1.174
   CoA + 3-Oxoadipyl-CoA → Acetyl-CoA + Succinyl-CoA  (cytosol)
   Genes: paaJ [ECDH1ME8569_1341]
   Rhea 19482, 19483; KEGG R00829; MetaNetX MNXR94967